3-nitrofluoranthene
Mus musculus, Comparative Toxicogenomics Database, MeSH C033643

3-nitrofluoranthene results in increased phosphorylation of protein:
- Akt1, Mapk1, Mapk3 (PMID 19041363)

3-nitrofluoranthene results in increased activity of protein:
- Casp3, Casp8, Casp9 (PMID 19041363)

3-nitrofluoranthene results in increased expression of protein:
- Cyp1a1, Map1lc3b (PMID 19041363)

3-nitrofluoranthene results in increased cleavage of protein:
- Parp1 (PMID 19041363)

Interactions in context:
- 3-nitrofluoranthene results in increased phosphorylation of and affects the localization of TRP53 protein (PMID 19041363)
